Kinetic measurements of one enzymatic reaction
Drosophila lebanonensis: alcohol dehydrogenase (EC 1.1.1.1).
  forward direction; recombinant; pH 9.5, 23.5 °C; kcat 7.4 s^-1, concentration(NAD+) 0.0005 M, kcat/Km(Cyclohexanol) 1.03e+04 M^-1 s^-1, Km(Cyclohexanol) 0.00072 M, concentration(Cyclohexanol) 5e-05 to 0.1 M

Reaction: NAD+ + Cyclohexanol <-> NADH + Cyclohexanone (SABIO-RK)